Causal activity model. Organism: Homo sapiens.

1. cyclin-dependent protein serine/threonine kinase activity, enabled by CDK1 [direct assay: PMID 22411829]
   happens during: M phase [PMID 22411829]
   input: UHRF1 [PMID 22411829]
   part of: positive regulation of ubiquitin-dependent protein catabolic process [PMID 22411829]
   removes input for (-) step 2 (USP7 cysteine-type deubiquitinase activity) [direct assay: PMID 22411829]
2. cysteine-type deubiquitinase activity, enabled by USP7 [direct assay: PMID 22411829]
   input: UHRF1 [PMID 22411829]
   part of: negative regulation of proteasomal ubiquitin-dependent protein catabolic process [PMID 22411829]
   directly negatively regulates (-) step 3 (UHRF1 ubiquitin protein ligase activity) [direct assay: PMID 22411829]
3. ubiquitin protein ligase activity, enabled by UHRF1 [direct assay: PMID 22411829]
   input: UHRF1 [PMID 22411829]
   part of: ubiquitin-dependent protein catabolic process [PMID 22411829]
   directly negatively regulates (-) step 4 (UHRF1 histone H3K18 ubiquitin ligase activity) [direct assay: PMID 22411829]
4. histone H3K18 ubiquitin ligase activity, enabled by UHRF1 [direct assay: PMID 27595565]
   occurs in: replication fork [PMID 17673620]
   part of: protein localization to chromatin (part of chromosomal DNA methylation maintenance following DNA replication) [PMID 27595565]
   indirectly positively regulates (+) step 5 (SUV39H1 histone H3K9 trimethyltransferase activity) [direct assay: PMID 39631394]
   provides input for step 6 (DNMT1 histone H3K18ub reader activity) [direct assay: PMID 27595565]
5. histone H3K9 trimethyltransferase activity, enabled by SUV39H1 [direct assay: PMID 10949293]
   occurs in: heterochromatin [PMID 10949293]
   part of: heterochromatin formation [PMID 10949293]
6. histone H3K18ub reader activity, enabled by DNMT1 [direct assay: PMID 29053958]
   occurs in: heterochromatin [PMID 29053958]
   part of: chromosomal DNA methylation maintenance following DNA replication [PMID 26070743]
   directly positively regulates (+) step 7 (DNMT1 DNA (cytosine-5-)-methyltransferase activity) [direct assay: PMID 29053958]
7. DNA (cytosine-5-)-methyltransferase activity, enabled by DNMT1 [direct assay: PMID 21745816]
   occurs in: heterochromatin [PMID 29053958]
   part of: chromosomal DNA methylation maintenance following DNA replication [PMID 26070743]

Gene products: CDK1, DNMT1, SUV39H1, UHRF1, USP7

Model: Phosphorylation of UHRF1 by CDK1 prevents UHRF1 deubiquitination by USP7, promoting autoubiquitination and degradation of UHRF1 (Human).